Enzyme: Kit
Organism: Mus musculus
Source: iPTMnet
Note: the organism is that of the substrates

Substrates (phosphorylation sites) (1):
- Kit (Kit proto-oncogene receptor tyrosine kinase): Y825 (UniProt); PMID 7527401
